Candidate Homo sapiens genes, from OCR of the figure and alias matching: CYP17A1, AR, FKBP5, KLK3, SLC43A1

Caption: PI3K-AKT-mTOR and AR signaling crosstalk facilitates resistance to androgen/AR and AKT-directed monotherapy. Schematics depict reported model mechanisms for therapeutic resistance to (A) androgen/AR-directed therapy, which leads to increased AKT activation, and (B) AKT inhibition. AD, androstenedione; CYP17A1, cytochrome P450 17A1; DHEA, dehydroepiandrosterone; Ub, ubiquitination event.
Paper: The PI3K-AKT-mTOR Pathway and Prostate Cancer: At the Crossroads of AR, MAPK, and WNT Signaling. Boris Y. Shorning, et al. Int J Mol Sci. 2020 Jun;21(12):4507. PMC7350257, Figure 3
Pathway figure: PI3K-AKT-mTOR and AR signaling crosstalk facilitates resistance to androgen/AR and AKT-directed monotherapy
